Reaction: hydrogencarbonate (MNXM1094693) [side 1] + prostaglandin D2 (MNXM1105793) [side 2] + Glutathionyl-leuc4 (MNXM162246) [side 1] = hydrogencarbonate (MNXM1094693) [side 2] + prostaglandin D2 (MNXM1105793) [side 1] + Glutathionyl-leuc4 (MNXM162246) [side 2]
Mass and charge balanced. Transport between compartments.

The same reaction in each source database:
- BiGG: Bicarbonate [extracellular] + Prostaglandin D2 [cytosol] + Glutathionyl-leuc4 [extracellular] = Bicarbonate [cytosol] + Prostaglandin D2 [extracellular] + Glutathionyl-leuc4 [cytosol]

Names: Resistance-Nodulation-Cell Division (RND)
EC numbers: 2.A.60.1.5
Source identifiers: BiGG r2278
MetaNetX MNXR106175
